Pathways through which C3G reduces inflammation
Cyanidin-3-glucoside: targeting atherosclerosis through gut microbiota and anti-inflammation. Zihan Tang, et al. Front Nutr. 2025;12(NA). PMC12256495, F6

Pathways through which C3G reduces inflammation. C3G can attenuate LPS-induced pro-inflammatory cytokine production, and empty plaque formation, by inhibiting the activation of the NF-κB pathway and p65 translocation
